Pathway figure: Tissue-specific expression within individual functions—a case of insulin signaling pathway
Paper: Tissue-Specific Gene Expression and Regulation in Liver and Muscle Following Chronic Corticosteroid Administration. Tung T Nguyen, et al. Gene Regul Syst Bio. 2014;8:75-87. PMC3956809, Figure 4
Automatic matches of the figure's words to Homo sapiens gene names (unchecked): CTCF, RHOG, PRKCI, PPAT, FAP, CALM3, HRAS, FBP2, FLOT2, PRKAA2, PHKG1, PRKAB2, PTPRF, RHOQ, MTOR, FASN, PPP1R3E

Caption: Tissue-specific expression within individual functions—a case of insulin signaling pathway. The left subfigure shows an abstract of the insulin signaling pathway where expressed genes in liver and muscle and their corresponding downstream affected functions are included. The right panel displays the tissue-specific regulation of genes within the same functional category; putative TFs are those significantly overrepresented on the promoters of corresponding genes.
